Curated chemical-gene interactions, Comparative Toxicogenomics Database
Organism: Rattus norvegicus

The compound results in decreased expression of mRNA:
- Abcg8 (PMID 27765674)

Effects on cell and tissue processes:
- Diphenhydramine inhibits the reaction [[the compound co-treated with Edetic Acid co-treated with Polysorbates co-treated with Sodium Chloride] results in increased leukocyte degranulation], in Skin, Mast Cells (PMID 7706905)
- IL1RN protein promotes the reaction [[the compound co-treated with Edetic Acid co-treated with Polysorbates co-treated with Sodium Chloride] results in increased leukocyte degranulation], in Skin, Mast Cells (PMID 7706905)
- [the compound co-treated with Edetic Acid co-treated with Polysorbates co-treated with Sodium Chloride] results in increased leukocyte degranulation, in Skin, Mast Cells (PMID 7706905)
- the compound results in increased leukocyte degranulation, in Skin, Mast Cells (PMID 7706905)

Compound: Sodium Citrate (MeSH D000077559)
